FLOT1 (flotillin 1)
Signalling relations curated in SPIKE. Organism: Homo sapiens.

- Interacts with: FLOT2 [PMID 17113085, 19318123]; ARG1 [PMID 17113085]; CAV1 (Y2H) [PMID 17145710]; GOLM1 (IP) [PMID 16169070]; NGB (IP) [PMID 16189514]